A lipid-related gene of Rattus norvegicus (LIPID MAPS Proteome Database).

EC Number: 1.14.19.1
Summary: enzyme involved in the regulation of oleic acid synthesis in the peripheral nervous system [RGD, Feb 2006]
Catalytic Activity: Stearoyl-CoA + 2 ferrocytochrome b5 + O(2) + 2 H(+) = oleoyl-CoA + 2 ferricytochrome b5 + 2 H(2)O.
Cofactor: Name=Fe cation; Xref=ChEBI:CHEBI:24875;
Function: Terminal component of the liver microsomal stearyl-CoA desaturase system, that utilizes O(2) and electrons from reduced cytochrome b5 to catalyze the insertion of a double bond into a spectrum of fatty acyl-CoA substrates including palmitoyl-CoA and stearoyl-CoA
Similarity: Belongs to the fatty acid desaturase family
Subcellular Location: Endoplasmic reticulum membrane {ECO:0000305}; Multi-pass membrane protein .
KEGG pathways: AMPK signaling pathway; Biosynthesis of unsaturated fatty acids; Fatty acid metabolism; PPAR signaling pathway
GO function: iron ion binding (IEA); stearoyl-CoA 9-desaturase activity (IDA)
GO process: fatty acid biosynthetic process (TAS); myelination (IEP)
GO component: endoplasmic reticulum (IEA); integral component of membrane (IEA)
Domains: Fatty acid desaturase, type 1; Fatty acid desaturase, type 1, C-terminal; Fatty acid desaturase, type 1, core

Together, these records describe Scd, stearoyl-CoA desaturase (delta-9-desaturase) (Rattus norvegicus).